Summary and schematic diagram of this study
Lung adenocarcinoma-intrinsic GBE1 signaling inhibits anti-tumor immunity. Lifeng Li, et al. Mol Cancer. 2019;18:108. PMC6585057, F7

The summary and schematic diagram of this study. a STRING network analysis of GBE1 with CD8, PD-L1, CCL5, CXCL10, TMEM173, and IFNα/β pathway in the database. b Graphical abstract of this study. GBE1 blockade induces IFN-I production via STING signaling pathway, accompanied by upregulation of PD-L1 in LUAD cells, which further enhances the secretions of CCL5 and CXCL10 to recruit CD8+ T lymphocytes in the tumor microenvironment. Hence, suggesting that GBE1 may be a promising target to facilitate tumor rejection through cancer immunotherapy in LUAD

Candidate Homo sapiens genes, from OCR of the figure and alias matching: CD274, CXCL10, STAT1, MX1, GBE1, OASL, HLA-C, IRF7, HLA-A, HLA-B, CCL5, IFI27
